An enzyme

Reaction:
  succinyl-CoA + H2O = CoA + succinate

Reactions in KEGG:
  Succinyl-CoA + H2O <=> CoA + Succinate (R00407)

Substrates:
  succinyl-CoA; H2O

Products:
  CoA; succinate

This enzyme is succinyl-CoA hydrolase.
EC 3.1.2.3
Class: Hydrolases > Acting on ester bonds > Thioester hydrolases
Systematic name: succinyl-CoA hydrolase
Also called: succinyl-CoA acylase; succinyl coenzyme A hydrolase; succinyl coenzyme A deacylase

History:
  EC 3.1.2.3 created 1961

References:
  GERGELY J et al. Succinyl and acetyl coenzyme a deacylases. J Biol Chem 198:324-34 (1952) PMID:12999747
